RebM, SAM-dependent O-methyltransferase (MITE MITE0000450; uniprot Q8KZ94, genpept BAC10678.1)

Organism: Lechevalieria aerocolonigenes
Cluster: rebeccamycin (MIBiG BGC0000821)
Cofactors: SAM
RebM is the rebeccamycin sugar 4′-O-methyltransferase that catalyzes the final tailoring step in rebeccamycin biosynthesis. It transfers a methyl group from S-adenosyl-L-methionine to the 4′-hydroxy group of 4′-demethylrebeccamycin, forming rebeccamycin and S-adenosyl-L-homocysteine.

Reaction 1: methylation. 4′-O-methylation of 4′-demethylrebeccamycin to rebeccamycin using SAM as the methyl donor.
  O=C1NC(=O)c2c1c1c3cccc(Cl)c3[nH]c1c1c2c2cccc(Cl)c2n1[C@@H]1O[C@H](CO)[C@@H](O)[C@H](O)[C@H]1O => CO[C@H]1[C@H](O)[C@@H](O)[C@H](n2c3c(Cl)cccc3c3c4c(c5c6cccc(Cl)c6[nH]c5c32)C(=O)NC4=O)O[C@@H]1CO (4′-O-methylation of 4′-demethylrebeccamycin to rebeccamycin using SAM as the methyl donor.)
  reaction SMARTS: [#8:1]=[#6:2]1-[#7:11]-[#6:9](=[#8:10])-[#6:8]2:[#6:3]-1:[#6:4]1:[#6:33]3:[#6:34]:[#6:35]:[#6:36]:[#6:37](-[Cl:38]):[#6:32]:3:[#7:20](\[#6@:21]3-[#6@:30](/[#8:31])-[#6@@:28](\[#8:29])-[#6@:26](/[#8:27])-[#6@@:23](\[#6:24]-[#8:25])-[#8:22]-3):[#6:5]:1:[#6:6]1:[#7:19]:[#6:13]3:[#6:14](-[Cl:18]):[#6:15]:[#6:16]:[#6:17]:[#6:12]:3:[#6:7]:1:2>>[#8:1]=[#6:2]1-[#7:11]-[#6:9](=[#8:10])-[#6:8]2:[#6:3]-1:[#6:4]1:[#6:33]3:[#6:34]:[#6:35]:[#6:36]:[#6:37](-[Cl:38]):[#6:32]:3:[#7:20](\[#6@:21]3-[#6@:30](/[#8:31])-[#6@@:28](\[#8:29])-[#6@:26](/[#8:27]-[#6])-[#6@@:23](\[#6:24]-[#8:25])-[#8:22]-3):[#6:5]:1:[#6:6]1:[#7:19]:[#6:13]3:[#6:14](-[Cl:18]):[#6:15]:[#6:16]:[#6:17]:[#6:12]:3:[#6:7]:1:2
  Rhea 27353, EC 2.1.1.164
  evidence: Heterologous expression, In vitro assay, Knock-out studies, Site-directed mutagenesis; doi:10.1074/jbc.M800503200, doi:10.1074/jbc.m800503200, doi:10.1002/cbic.200500504

References: doi:10.1074/jbc.M800503200, doi:10.1002/cbic.200500504, doi:10.1271/bbb.67.127